FBXL19: pathway-derived functional interactions
Reactome functional interaction network. Organism: Homo sapiens.

- FBXL19 acts on [catalysis, same complex, shared input] UBE2A.
- FBXL19 acts on and is acted on by [catalysis, same complex, shared input] CCDC22, COMMD1, CUL1, DCUN1D3, RBX1, RPS27A, SKP1, UBA52, UBB, UBC.
- FBXL19 acts on and is acted on by [catalysis, shared input] BTRC, CCNF, DTX3L, FBXL12, FBXL13, FBXL14, FBXL15, FBXL16, FBXL18, FBXL20, FBXL21P, FBXL22, FBXL3, FBXL4, FBXL5, FBXL7, FBXL8, FBXO10, FBXO11, FBXO15, FBXO17, FBXO2, FBXO21, FBXO22, FBXO27, FBXO30, FBXO31, FBXO32, FBXO4, FBXO40, FBXO41, FBXO44, FBXO6, FBXO7, FBXO9, FBXW10, FBXW11, FBXW12, FBXW2, FBXW4, FBXW5, FBXW7, FBXW8, FBXW9, HECTD2, HERC5, HERC6, HUWE1, LMO7, LONRF1, MIB2, MYLIP, NEDD4L, RBBP6, RBCK1, RLIM, RNF114, RNF115, RNF144B, RNF19A, RNF19B, RNF213, RNF217, SIAH1, SIAH2, SKP2, SMURF2, SPSB1, TRIM21, TRIM36, TRIM69, TRIP12, UBR2, UNKL, WSB1, ZNRF1, ZNRF2.
- FBXL19 is acted on by [catalysis, inhibition, same complex, shared input] DCUN1D1, NEDD8, UBE2M.
- FBXL19 is acted on by [catalysis] COPS2, COPS3, COPS4, COPS5, COPS6, COPS7A, COPS7B, COPS8, GPS1.
- FBXL19 is acted on by [expression control] SIX5, YY1.
- FBXL19 is functionally linked, without direction, to [same complex, shared input] CAND1.